Pathway figure: Gene networks identified in both recEbo-VP35/WT- and recEbo-VP35/R312A-infected cells compared to mock-infected and irradiated controls
Paper: Whole-Genome Expression Profiling Reveals That Inhibition of Host Innate Immune Response Pathways by Ebola Virus Can Be Reversed by a Single Amino Acid Change in the VP35 Protein  . Amy L. Hartman, et al. J Virol. 2008 Jun;82(11):5348-5358. PMC2395193, F3
Candidate Homo sapiens genes, from OCR of the figure and alias matching: SLC19A2, TANK, TP53, FOS, TRA, EMB, SUPT16H, PCBP1, RPL9, PSMC3, CDKN2A, RASSF1, KITLG, ENO1, PGK1, CTNNA1, TM4SF1, NARF

Caption: Gene networks identified in both recEbo-VP35/WT- and recEbo-VP35/R312A-infected cells compared to mock-infected and irradiated controls. The networks of genes related to RNA posttranscriptional modification (A) and hematological system development and function (B) are shown. The networks were generated from Ingenuity Pathways analysis. The lines in between genes represent known interactions, with solid lines representing direct interactions and dashed lines representing indirect interactions. Red shading indicates an increase in gene expression, and green indicates a decrease in gene expression compared to uninfected controls. The intensity of shading is proportional to the fold difference in gene expression. An explanation of gene names and synonyms can be found in Table S2 in the supplemental material. Network pathway images were created by using Ingenuity Systems software.
